# CodY - Streptococcaceae

Organism: Streptococcaceae
Source: RegPrecise 3
Regulator type: Transcription factor
Regulation mode: repressor (activator)
Genomes: Streptococcus pyogenes M1 GAS (10 genes); Streptococcus pneumoniae TIGR4 (42 genes); Streptococcus agalactiae 2603V/R (39 genes); Streptococcus mutans UA159 (58 genes); Streptococcus uberis 0140J (31 genes); Lactococcus lactis subsp. cremoris SK11 (24 genes); Lactococcus lactis subsp. lactis Il1403 (30 genes); Streptococcus thermophilus CNRZ1066 (45 genes); Streptococcus mitis B6 (50 genes); Streptococcus sanguinis SK36 (43 genes); Streptococcus suis 05ZYH33 (32 genes); Streptococcus gordonii str. Challis substr. CH1 (42 genes); Streptococcus dysgalactiae subsp. equisimilis GGS_124 (27 genes); Streptococcus equi subsp. zooepidemicus MGCS10565 (18 genes); Streptococcus gallolyticus UCN34 (60 genes)
Most common sites: AATTTTCTGATAATT, AATTTTTAGAAAATT, AAAATTCAGAAAATT, AATTTTCAGATAATT, AATTTTCTGAAAATT, AAAATTCTGAAAATT

Regulated gene orthologs, most conserved first:
- codY (Nutrient limitation global transcriptional regulator CodY, CodY family): 15 of 15 genomes (SPy1777, SP_1584, SAG1675, SMU.1824c, SUB1528, LACR_0168, L0243, str1635, smi_0687, SSA_0566, SSU05_0350, SGO_0431, SDEG_1848, Sez_0387, GALLO_1876)
- pncA (Nicotinamidase (EC 3.5.1.19)): 12 of 15 genomes (SPy1776, SP_1583, SAG1674, SMU.1823, SUB1527, str1634, smi_0688, SSA_0567, SSU05_0351, SGO_0432, SDEG_1847, GALLO_1875)
- gdhA (NADP-specific glutamate dehydrogenase (EC 1.4.1.4)): 12 of 15 genomes (SP_1306, SAG1335, SMU.913, SUB0762, str0430, smi_0814, SSA_0371, SSU05_0252, SGO_0276, SDEG_0823, Sez_1090, GALLO_1293)
- ilvE (Branched-chain amino acid aminotransferase (EC 2.6.1.42)): 11 of 15 genomes (SPy0911, SP_0856, SAG1152, SMU.1203, SUB1010, LACR_1409, str0590, smi_0906, SSA_1225, SGO_1238, GALLO_0979)
- rpoB (DNA-directed RNA polymerase beta subunit (EC 2.7.7.6)): 11 of 15 genomes (SPy0098, SP_1961, SAG0160, SMU.1990, SUB0115, str1868, smi_1847, SSU05_0121, SGO_1927, SDEG_0131, GALLO_0084)
- rpoC (DNA-directed RNA polymerase beta' subunit (EC 2.7.7.6)): 11 of 15 genomes (SPy0099, SP_1960, SAG0161, SMU.1989, SUB0116, str1867, smi_1846, SSU05_0122, SGO_1926, SDEG_0132, GALLO_0085)
- livK (Branched-chain amino acids ABC transporter, substrate-binding protein (TC 3.A.1.4.1)): 11 of 15 genomes (SP_0749, SAG1582, SMU.1669, SUB0432, str0359, smi_1415, SSA_1729, SSU05_1548, SGO_1630, SDEG_0443, GALLO_1760)
- livH (Branched-chain amino acids ABC transporter, permease protein 1 (TC 3.A.1.4.1)): 11 of 15 genomes (SP_0750, SAG1581, SMU.1668, SUB0433, str0360, smi_1414, SSA_1728, SSU05_1547, SGO_1629, SDEG_0444, GALLO_1759)
- livM (Branched-chain amino acids ABC transporter, permease protein 2 (TC 3.A.1.4.1)): 11 of 15 genomes (SP_0751, SAG1580, SMU.1667, SUB0434, str0361, smi_1413, SSA_1727, SSU05_1546, SGO_1628, SDEG_0445, GALLO_1758)
- livG (Branched-chain amino acids ABC transporter, ATP-binding protein 1 (TC 3.A.1.4.1)): 11 of 15 genomes (SP_0752, SAG1579, SMU.1666, SUB0435, str0362, smi_1412, SSA_1726, SSU05_1545, SGO_1627, SDEG_0446, GALLO_1757)
- livF (Branched-chain amino acids ABC transporter, ATP-binding protein 2 (TC 3.A.1.4.1)): 11 of 15 genomes (SP_0753, SAG1578, SMU.1665, SUB0436, str0363, smi_1411, SSA_1725, SSU05_1543, SGO_1626, SDEG_0447, GALLO_1756)
- gapN (Non-phosphorylating glyceraldehyde-3-phosphate dehydrogenase (NADP) (EC 1.2.1.9)): 10 of 15 genomes (SPy1371, SP_1119, SAG0823, SMU.676, SUB1220, str1263, SSA_0774, SDEG_1419, Sez_0766, GALLO_0746)
- thrC (Threonine synthase (EC 4.2.3.1)): 10 of 15 genomes (SP_2066, SAG0055, SMU.70, str1878, smi_0193, SSA_0095, SSU05_0281, SGO_0139, SDEG_0063, GALLO_0042)
- ilvB (Acetolactate synthase large subunit (EC 2.2.1.6)): 10 of 15 genomes (SP_0445, SMU.231, LACR_1311, L0078, str1873, smi_1825, SSA_1970, SSU05_1888, SGO_0526, GALLO_0305)
- ilvN (Acetolactate synthase small subunit (EC 2.2.1.6)): 10 of 15 genomes (SP_0446, SMU.232, LACR_1310, L0079, str1872, smi_1824, SSA_1969, SSU05_1887, SGO_0527, GALLO_0306)
- ilvC (Ketol-acid reductoisomerase (EC 1.1.1.86)): 10 of 15 genomes (SP_0447, SMU.233, LACR_1309, L0080, str1871, smi_1823, SSA_1968, SSU05_1886, SGO_0528, GALLO_0307)
- thrA (Aspartokinase (EC 2.7.2.4)): 10 of 15 genomes (SAG0339, SMU.1748, SUB0316, LACR_0783, L0097, str0378, SSA_1943, SSU05_1811, SGO_1701, GALLO_0331)
- ilvA (Threonine dehydratase (EC 4.3.1.19)): 9 of 15 genomes (SP_0450, SMU.234, L0081, str0150, smi_1822, SSA_1967, SSU05_1885, SGO_0529, GALLO_0308)
- dapA (Dihydrodipicolinate synthase (EC 4.2.1.52)): 8 of 15 genomes (SP_1014, SUB0938, L0093, str1297, smi_1132, SSA_1193, SGO_1205, GALLO_1112)
- oppA1 (Oligopeptide ABC transporter, substrate-binding protein (TC 3.A.1.5.1)): 8 of 15 genomes (SAG0148, SMU.255, SUB1625, LACR_0389, L143312, SDEG_1930, Sez_0279, GALLO_0324)
- oppB1 (Oligopeptide ABC transporter, permease protein 1 (TC 3.A.1.5.1)): 8 of 15 genomes (SAG0149, SMU.256, SUB1624, LACR_0391, L147009, SDEG_1929, Sez_0280, GALLO_0325)
- oppC1 (Oligopeptide ABC transporter, permease protein 2 (TC 3.A.1.5.1)): 8 of 15 genomes (SAG0150, SMU.257, SUB1623, LACR_0392, L147936, SDEG_1928, Sez_0281, GALLO_0326)
- oppD1 (Oligopeptide ABC transporter, ATP-binding protein 1 (TC 3.A.1.5.1)): 8 of 15 genomes (SAG0151, SMU.258, SUB1622, LACR_0393, L148976, SDEG_1927, Sez_0282, GALLO_0327)
- oppF1 (Oligopeptide ABC transporter, ATP-binding protein 2 (TC 3.A.1.5.1)): 8 of 15 genomes (SAG0152, SMU.259, SUB1621, LACR_0394, L150031, SDEG_1926, Sez_0283, GALLO_0328)
- oppA2 (Oligopeptide ABC transporter, substrate-binding protein (TC 3.A.1.5.1)): 7 of 15 genomes (SP_0366, str1445, smi_0322, SSA_2165, SGO_1712, SDEG_0356, Sez_1697)
- oppB2 (Oligopeptide ABC transporter, permease protein 1 (TC 3.A.1.5.1)): 7 of 15 genomes (SP_1890, str1441, smi_0323, SSA_1947, SGO_1711, SDEG_0357, Sez_1696)
- oppC2 (Oligopeptide ABC transporter, permease protein 2 (TC 3.A.1.5.1)): 7 of 15 genomes (SP_1889, str1440, smi_0324, SSA_1946, SGO_1710, SDEG_0358, Sez_1695)
- oppD2 (Oligopeptide ABC transporter, ATP-binding protein 1 (TC 3.A.1.5.1)): 7 of 15 genomes (SP_1888, str1439, smi_0325, SSA_1945, SGO_1709, SDEG_0359, Sez_1694)
- oppF2 (Oligopeptide ABC transporter, ATP-binding protein 2 (TC 3.A.1.5.1)): 7 of 15 genomes (SP_1887, str1438, smi_0326, SSA_1944, SGO_1708, SDEG_0360, Sez_1693)
- ilvD (Dihydroxy-acid dehydratase (EC 4.2.1.9)): 7 of 15 genomes (SP_2126, LACR_1312, L0077, str1604, smi_0113, SSA_2286, SGO_2064)
- asd (Aspartate-semialdehyde dehydrogenase (EC 1.2.1.11)): 7 of 15 genomes (SP_1013, SUB0939, smi_1133, SSA_1194, SGO_1206, SDEG_1025, GALLO_1113)
- hom (Homoserine dehydrogenase (EC 1.1.1.3)): 6 of 15 genomes (SP_1361, L0090, str0469, smi_0773, SSU05_0801, GALLO_1241)
- thrB (Homoserine kinase (EC 2.7.1.39)): 6 of 15 genomes (SP_1360, L0091, str0470, smi_0774, SSU05_0803, GALLO_1240)
- scpC (Serine endopeptidase ScpC (EC 3.4.21.-)): 6 of 15 genomes (SAG2053, smi_1398, SSA_1882, SSU05_0811, SGO_0566, GALLO_0748)
- serC (Phosphoserine aminotransferase (EC 2.6.1.52)): 6 of 15 genomes (SMU.1656, SUB0445, LACR_0619, L0083, SSU05_0665, GALLO_1746)
- serA (D-3-phosphoglycerate dehydrogenase (EC 1.1.1.95)): 6 of 15 genomes (SMU.1653, SUB0447, LACR_0620, L0084, SSU05_0667, GALLO_1744)
- nrgA (Ammonium transporter): 6 of 15 genomes (SMU.1658, LACR_1699, L0236, str0494, smi_0683, GALLO_1749)
- nrgB (Nitrogen regulatory protein P-II): 6 of 15 genomes (SMU.1657c, LACR_1698, L0235, str0495, smi_0684, GALLO_1748)
- SMU.1109 (Predicted Mn2+/Fe2+ transporter, NRAMP family): 5 of 15 genomes (SP_0159, SMU.1109c, str0745, SGO_1506, GALLO_1124)
- ubiE (SAM-dependent methyltransferase): 5 of 15 genomes (SP_1578, SMU.1301c, smi_1568, SSA_0321, SGO_0226)
- pepC (Aminopeptidase C (EC 3.4.22.40)): 5 of 15 genomes (SAG0297, LACR_2073, L130687, str0229, GALLO_0478)
- pepF (Oligoendopeptidase F): 5 of 15 genomes (SAG0758, SUB0601, SSA_2051, SGO_0342, GALLO_1516)
- ppc (Phosphoenolpyruvate carboxylase (EC 4.1.1.31)): 5 of 15 genomes (SAG0759, SUB0602, str0718, SDEG_0621, GALLO_1515)
- yfjA (Conserved hypothetical protein): 5 of 15 genomes (LACR_0616, str1199, smi_1213, SSA_0983, SGO_0911)
- aapA (Amino acid permease): 4 of 15 genomes (SPy1654, SUB1411, str0509, SDEG_1715)
- asnA (Aspartate--ammonia ligase (EC 6.3.1.1)): 4 of 15 genomes (SPy1539, SUB1323, SSU05_0467, GALLO_0534)
- acuB (Acetoin utilization protein AcuB): 4 of 15 genomes (SP_0754, smi_1410, SSA_1724, SGO_1625)
- ymdE (Conserved hypothetical protein): 4 of 15 genomes (SP_0095, smi_1990, SSA_0593, SGO_0476)
- adhB1 (Alcohol dehydrogenase (EC 1.1.1.1)): 4 of 15 genomes (SAG0054, SSU05_0279, SGO_0565, SDEG_0062)
- dtpT (Di- and tripeptide permease DtpT): 4 of 15 genomes (SAG1444, SUB0889, smi_1779, GALLO_0638)
- yesJ (Acetyltransferase (EC 2.3.1.-), GNAT family): 4 of 15 genomes (SMU.1654c, SUB0446, SSU05_0666, GALLO_1745)
- gltB (Glutamate synthase [NADPH] large chain (EC 1.4.1.13)): 4 of 15 genomes (SMU.365, LACR_1407, L0119, GALLO_1991)
- gltD (Glutamate synthase [NADPH] small chain (EC 1.4.1.13)): 4 of 15 genomes (SMU.366, LACR_1406, L114827, GALLO_1990)
- leuA (2-isopropylmalate synthase (EC 2.3.3.13)): 4 of 15 genomes (SMU.1384, smi_1218, SSA_0975, GALLO_0758)
- leuB (3-isopropylmalate dehydrogenase (EC 1.1.1.85)): 4 of 15 genomes (SMU.1383, smi_1217, SSA_0977, GALLO_0759)
- leuC (3-isopropylmalate dehydratase large subunit (EC 4.2.1.33)): 4 of 15 genomes (SMU.1382, smi_1215, SSA_0980, GALLO_0761)
- leuD (3-isopropylmalate dehydratase small subunit (EC 4.2.1.33)): 4 of 15 genomes (SMU.1381, smi_1214, SSA_0981, GALLO_0762)
- glnR (Nitrogen metabolism transcriptional regulator GlnR, MerR family): 4 of 15 genomes (SMU.363, SUB1627, str1777, GALLO_1993)
- glnA (Glutamine synthetase type I (EC 6.3.1.2)): 4 of 15 genomes (SMU.364, SUB1626, str1776, GALLO_1992)
- aroA (5-Enolpyruvylshikimate-3-phosphate synthase (EC 2.5.1.19)): 4 of 15 genomes (SMU.784, str0645, SSU05_0596, GALLO_1433)
- aroK (Shikimate kinase I (EC 2.7.1.71)): 4 of 15 genomes (SMU.785, str0646, SSU05_0599, GALLO_1432)
- pheA (Prephenate dehydratase (EC 4.2.1.51)): 4 of 15 genomes (SMU.786, str0647, SSU05_0600, GALLO_1431)
- kup (Kup system potassium uptake protein): 3 of 15 genomes (SPy1414, SDEG_1454, Sez_0647)
- fatD (Iron-siderophore ABC transporter, permease protein 1): 3 of 15 genomes (SP_1869, SAG1010, GALLO_0871)
- fatC (Iron-siderophore ABC transporter, permease protein 2): 3 of 15 genomes (SP_1870, SAG1009, GALLO_0872)
- fatA (Iron-siderophore ABC transporter, ATP-binding protein): 3 of 15 genomes (SP_1871, SAG1008, GALLO_0873)
- fatB (Iron-siderophore ABC transporter, substrate-binding protein): 3 of 15 genomes (SP_1872, SAG1007, GALLO_0874)
- str1582 (Predicted amino acid ABC transporter, permease protein 1): 3 of 15 genomes (SP_0711, smi_1436, SGO_0985)
- str1581 (Predicted amino acid ABC transporter, permease protein 2): 3 of 15 genomes (SP_0710, smi_1437, SGO_0984)
- str1580 (Predicted amino acid ABC transporter, ATP-binding protein): 3 of 15 genomes (SP_0709, smi_1438, SGO_0983)
- gluQ (Glutamate ABC transporter, ATP-binding protein): 3 of 15 genomes (SAG0718, SMU.1519, GALLO_1555)
- gluH (Glutamate ABC transporter, substrate-binding protein): 3 of 15 genomes (SAG0717, SMU.1520, GALLO_1556)
- gluM (Glutamate ABC transporter, permease protein 1): 3 of 15 genomes (SAG0716, SMU.1521, GALLO_1557)
- gluP (Glutamate ABC transporter, permease protein 2): 3 of 15 genomes (SAG0715, SMU.1522, GALLO_1558)
- hisC (Histidinol-phosphate aminotransferase (EC 2.6.1.9)): 3 of 15 genomes (SMU.1273, LACR_1336, L0065)
- hisZ (ATP phosphoribosyltransferase regulatory subunit (EC 2.4.2.17)): 3 of 15 genomes (SMU.1272, LACR_1335, L0341)
- ygaE (Predicted transmembrane protein): 3 of 15 genomes (smi_1216, SSA_0978, GALLO_0760)
- efeO (Ferrous iron transport periplasmic protein EfeO, contains peptidase-M75 domain and (frequently) cupredoxin-like domain): 3 of 15 genomes (smi_1278, SSA_1129, SGO_1165)
- efeB (Ferrous iron transport peroxidase EfeB): 3 of 15 genomes (smi_1277, SSA_1130, SGO_1164)
- efeU (Ferrous iron transport permease EfeU): 3 of 15 genomes (smi_1276, SSA_1131, SGO_1163)
- tatC (Twin-arginine translocation protein TatC): 3 of 15 genomes (smi_1275, SSA_1132, SGO_1162)
- tatA (Twin-arginine translocation protein TatA): 3 of 15 genomes (smi_1274, SSA_1133, SGO_1161)
- braB (Branched-chain amino acid transport system carrier protein): 2 of 15 genomes (SPy0323, SUB0370)
- mutR (Predicted transcriptional regulator, Xre family): 2 of 15 genomes (SP_0141, smi_1950)
- gldA2 (Glycerol dehydrogenase (EC 1.1.1.6)): 2 of 15 genomes (SAG2046, SMU.1309c)
- cas9 (CRISPR/Cas system-associated protein Cas9): 2 of 15 genomes (SAG0894, Sez_1330)
- cas1 (CRISPR/Cas system-associated protein Cas1): 2 of 15 genomes (SAG0895, Sez_1329)
- cas2 (CRISPR/Cas system-associated protein Cas2): 2 of 15 genomes (SAG0896, Sez_1328)
- csn2 (CRISPR/Cas system-associated protein Csn2): 2 of 15 genomes (SAG0897, Sez_1327)
- hisG (ATP phosphoribosyltransferase catalytic subunit (EC 2.4.2.17)): 2 of 15 genomes (SMU.1271, L0066)
- hisD (Histidinol dehydrogenase (EC 1.1.1.23)): 2 of 15 genomes (SMU.1270, L0067)
- serB (Phosphoserine phosphatase (EC 3.1.3.3)): 2 of 15 genomes (SMU.1269, L0085)
- SMU.63c (Conserved hypothetical secreted protein): 2 of 15 genomes (SMU.63c, GALLO_0890)
- dagA (Sodium/glycine symporter): 2 of 15 genomes (SMU.1175, SSA_0363)
- str1579 (Predicted amino acid ABC transporter, substrate-binding protein): 2 of 15 genomes (smi_1439, SGO_0982)
- SP_0448 (Hypothetical protein): 1 of 15 genomes (SP_0448)
- SP_0449 (Hypothetical protein): 1 of 15 genomes (SP_0449)
- alaT (Aspartate aminotransferase (EC 2.6.1.1)): 1 of 15 genomes (SAG1676)
- SMU.1655c (Hypothetical protein): 1 of 15 genomes (SMU.1655c)
- hisB (Imidazoleglycerol-phosphate dehydratase (EC 4.2.1.19)): 1 of 15 genomes (SMU.1268)
- hisH (Imidazole glycerol phosphate synthase amidotransferase subunit (EC 2.4.2.-)): 1 of 15 genomes (SMU.1266)
- cah (Carbonic anhydrase precursor (EC 4.2.1.1)): 1 of 15 genomes (SMU.1595)
- metA (Homoserine O-succinyltransferase (EC 2.3.1.46)): 1 of 15 genomes (L0101)
- metB1 (Cystathionine gamma-synthase (EC 2.5.1.48)): 1 of 15 genomes (L0102)
- ureI (Urea channel UreI): 1 of 15 genomes (str0280)
- ureA (Urease gamma subunit (EC 3.5.1.5)): 1 of 15 genomes (str0281)
- ureB (Urease beta subunit (EC 3.5.1.5)): 1 of 15 genomes (str0282)
- ureC (Urease alpha subunit (EC 3.5.1.5)): 1 of 15 genomes (str0283)

Biological process: Amino acid metabolism
Effector: Guanosine triphosphate; Branched-chain amino acids
Regulator family: CodY
